MNXR189719: 2-methylcitrate synthase

Reaction: propanoyl-CoA (MNXM1364266) + oxaloacetate (MNXM46) + H2O (WATER) = H(+) (MNXM1) + CoA (MNXM727276) + 2-methylcitrate (MNXM741276)
Mass and charge balanced.
EC numbers: 2.3.3.5 (2-methylcitrate synthase)

The same reaction in each source database:
- BiGG MCITS (2-methylcitrate synthase): 2-Methylcitrate + Coenzyme A + H+ = H2O H2O + Oxaloacetate + Propanoyl-CoA
- BiGG MCITSm (2 methylcitrate synthase): 2-Methylcitrate + Coenzyme A + H+ = H2O H2O + Oxaloacetate + Propanoyl-CoA
- Rhea 57492: propanoyl-CoA + oxaloacetate + H2O = 2-methylcitrate + CoA + H(+)
